# 4-(ethylamino)-2-hydroxy-6-(isopropylamino)-1,3,5-triazine ethylaminohydrolase
KEGG reaction R06966

Equation:
2-Chloro-4-hydroxy-6-amino-1,3,5-triazine + H2O <=> Ammelide + Hydrochloric acid

Compounds:
H2O (C00001, H2O)
Hydrochloric acid (C01327, HCl)
Ammelide (C08734, C3H4N4O2)
2-Chloro-4-hydroxy-6-amino-1,3,5-triazine (C08735, C3H3ClN4O)

Substrate-product pairs:
Ammelide / 2-Chloro-4-hydroxy-6-amino-1,3,5-triazine (RC01420)

Pathways:
Atrazine degradation (map00791)
Microbial metabolism in diverse environments (map01120)

Enzymes:
3.5.99.4 Transferred to (EC 3.5.4.43)

Orthologs:
hydroxydechloroatrazine ethylaminohydrolase (atzB, K03382)
